EGFR: innate immunity interactions
Curated in InnateDB. Organism: Homo sapiens.

Cbl interacts with EGFR (physical association). coimmunoprecipitation, fibroblast, embryonic fibroblast cell line, PMID 17372273; anti bait coimmunoprecipitation, PMID 7657591; affinity chromatography technology, PMID 19263517
Cleavage reaction involving EGFR and CASP1 (cleavage; EGFR as enzyme, CASP1 as enzyme target). protease assay, PMID 11226410
Cleavage reaction involving EGFR and CASP3 (cleavage; EGFR as enzyme, CASP3 as enzyme target). protease assay, PMID 11226410
Cleavage reaction involving EGFR and CASP7 (cleavage; EGFR as enzyme, CASP7 as enzyme target). protease assay, PMID 11226410
Complex of 3 interactors (physical association). coimmunoprecipitation, keratinocyte, PMID 19940114
Complex of 3 interactors (physical association; EGFR dna). chromatin immunoprecipitation assay, epithelial cell, colorectal cancer cell line, PMID 21963853
Complex of 3 interactors (physical association; NOS2 dna). chromatin immunoprecipitation assay, epithelial cell, breast adenocarcinoma cell line, PMID 15950906
Complex of 4 interactors (physical association). coimmunoprecipitation, epithelial cell, epidermis, PMID 14963038
EGFR interacts with ALCAM (physical association). pull down, epithelial cell, carcinoma cell line, PMID 16799092; affinity chromatography technology, PMID 16799092
EGFR interacts with ATP1A1 (physical association). pull down, epithelial cell, carcinoma cell line, PMID 16799092; affinity chromatography technology, PMID 16799092; affinity chromatography technology, PMID 24797263
EGFR interacts with ATP1B1 (physical association). pull down, epithelial cell, carcinoma cell line, PMID 16799092; affinity chromatography technology, PMID 16799092
EGFR interacts with BAG1 (physical association; EGFR dna). chromatin immunoprecipitation assay, epithelial cell, colorectal cancer cell line, PMID 21963853
EGFR interacts with CALM1 (physical association). pull down, epithelial cell, carcinoma cell line, PMID 16799092; affinity chromatography technology, PMID 14960328; affinity chromatography technology, PMID 16799092
EGFR interacts with CAV1 (physical association). affinity chromatography technology, PMID 16407214; pull down, epithelial cell, carcinoma cell line, PMID 16799092; affinity chromatography technology, PMID 9374534; affinity chromatography technology, PMID 19446582; affinity chromatography technology, PMID 12388423; ubiquitin reconstruction, PMID 24658140; affinity chromatography technology, PMID 16799092; anti bait coimmunoprecipitation, PMID 22411794
EGFR interacts with CAV2 (physical association). pull down, epithelial cell, carcinoma cell line, PMID 16799092; ubiquitin reconstruction, PMID 24658140; affinity chromatography technology, PMID 16799092
EGFR interacts with CCND1 (physical association; CCND1 dna). chromatin immunoprecipitation assay, epithelial cell, breast adenocarcinoma cell line, PMID 15950906
EGFR interacts with CLTA (physical association). pull down, epithelial cell, carcinoma cell line, PMID 16799092; affinity chromatography technology, PMID 16799092
EGFR interacts with EGR1 (transcriptional regulation; EGFR dna). chromatin immunoprecipitation assay, prostate cancer cell line, PMID 19032775
EGFR interacts with ERRFI1 (physical association). pull down, fibroblast, kidney, PMID 19815557; affinity chromatography technology, PMID 19531499; affinity chromatography technology, PMID 18271526; affinity chromatography technology, PMID 19815557; affinity chromatography technology, PMID 23956138; affinity chromatography technology, PMID 24797263
EGFR interacts with GAPDH (physical association). pull down, epithelial cell, carcinoma cell line, PMID 16799092; ubiquitin reconstruction, PMID 24658140; affinity chromatography technology, PMID 23956138; affinity chromatography technology, PMID 16799092
EGFR interacts with GRB2 (physical association). anti bait coimmunoprecipitation, PMID 8887653; anti bait coimmunoprecipitation, PMID 7527043; pull down, PMID 16729043; anti bait coimmunoprecipitation, PMID 7518560; biochemical, PMID 1322798; coimmunoprecipitation, epithelial cell, carcinoma cell line, PMID 16799092; pull down, epithelial cell, carcinoma cell line, PMID 16799092; affinity chromatography technology, PMID 1322798; affinity chromatography technology, PMID 16729043; affinity chromatography technology, PMID 10026169; affinity chromatography technology, PMID 17242169; affinity chromatography technology, PMID 17971399; affinity chromatography technology, PMID 11960376; affinity chromatography technology, PMID 10085134; affinity chromatography technology, PMID 12577067; affinity chromatography technology, PMID 19531499; affinity chromatography technology, PMID 21596750; affinity chromatography technology, PMID 20124286; affinity chromatography technology, PMID 7527043; affinity chromatography technology, PMID 9050991; affinity chromatography technology, PMID 11408594; affinity chromatography technology, PMID 10595738; affinity chromatography technology, PMID 7592693; affinity chromatography technology, PMID 19289468; affinity chromatography technology, PMID 9416834; affinity chromatography technology, PMID 18271526; affinity chromatography technology, PMID 19836242; affinity chromatography technology, PMID 9886492; affinity chromatography technology, PMID 11370743; affinity chromatography technology, PMID 8662998; affinity chromatography technology, PMID 21706016; coimmunoprecipitation, PMID 9020117; anti bait coimmunoprecipitation, PMID 23799367; ubiquitin reconstruction, PMID 24658140; affinity chromatography technology, PMID 23799367; affinity chromatography technology, PMID 23956138; affinity chromatography technology, PMID 7506413; affinity chromatography technology, PMID 16799092; affinity chromatography technology, PMID 24797263
EGFR interacts with Grb2 (physical association). coimmunoprecipitation, fibroblast, embryonic fibroblast cell line, PMID 17372273
EGFR interacts with HOXC10 (physical association). pull down, epithelial cell, carcinoma cell line, PMID 16799092; affinity chromatography technology, PMID 16799092
EGFR interacts with ICAM1 (physical association). pull down, epithelial cell, carcinoma cell line, PMID 16799092; affinity chromatography technology, PMID 16799092
EGFR interacts with ITGB4 (physical association). coimmunoprecipitation, keratinocyte, PMID 19940114
EGFR interacts with LYN (physical association). pull down, epithelial cell, carcinoma cell line, PMID 16799092; anti bait coimmunoprecipitation, PMID 23866081; anti bait coimmunoprecipitation, PMID 23764002; ubiquitin reconstruction, PMID 24658140; affinity chromatography technology, PMID 16799092
EGFR interacts with NFKB1 (physical association; EGFR dna). chromatin immunoprecipitation assay, epithelial cell, colorectal cancer cell line, PMID 21963853
EGFR interacts with NOS2 (physical association; NOS2 dna). chromatin immunoprecipitation assay, epithelial cell, breast adenocarcinoma cell line, PMID 15950906; affinity chromatography technology, epithelial cell, epidermis, PMID 15950906; electrophoretic mobility supershift assay, epithelial cell, epidermis, PMID 15950906
EGFR interacts with S100A7 (physical association). pull down, epithelial cell, carcinoma cell line, PMID 16799092; affinity chromatography technology, PMID 16799092
EGFR interacts with S100A9 (physical association). pull down, epithelial cell, carcinoma cell line, PMID 16799092; affinity chromatography technology, PMID 16799092
EGFR interacts with SEC13 (physical association). pull down, epithelial cell, carcinoma cell line, PMID 16799092; affinity chromatography technology, PMID 16799092
EGFR interacts with SFN (physical association). pull down, epithelial cell, carcinoma cell line, PMID 16799092; ubiquitin reconstruction, PMID 24658140; anti tag coimmunoprecipitation, PMID 24658140; affinity chromatography technology, PMID 16799092
EGFR interacts with SLC3A2 (physical association). pull down, epithelial cell, carcinoma cell line, PMID 16799092; affinity chromatography technology, PMID 16799092
EGFR interacts with Shc1 (physical association). anti bait coimmunoprecipitation, PMID 8887653; pull down, fibroblast, embryonic fibroblast cell line, PMID 7798194
EGFR interacts with TUBA1A (physical association). pull down, epithelial cell, carcinoma cell line, PMID 16799092; ubiquitin reconstruction, PMID 24658140; affinity chromatography technology, PMID 16799092
EGFR physically interacts with CDH1 (physical interaction). coimmunoprecipitation, epithelial cell, bronchial epithelial cell line, PMID 17548604; imaging technique, PMID 14681060
EGFR physically interacts with JAK1 (physical interaction). coimmunoprecipitation, keratinocyte, esophageal epithelium, PMID 15284024
EGFR physically interacts with JAK2 (physical interaction). protein array, PMID 16273093; coimmunoprecipitation, keratinocyte, esophageal epithelium, PMID 15284024; unspecified method, PMID 16273093
EGFR physically interacts with PTPN1 (physical interaction). coimmunoprecipitation, kidney cell line, PMID 15982634; enzymatic study, PMID 8621392
EGFR physically interacts with SOCS5 (physical interaction). anti tag coimmunoprecipitation, kidney cell line, PMID 15590694
EGFR physically interacts with STAT1 (physical interaction). coimmunoprecipitation, keratinocyte, esophageal epithelium, PMID 15284024
EGFR physically interacts with STAT3 (physical interaction). coimmunoprecipitation, keratinocyte, esophageal epithelium, PMID 15284024; affinity chromatography technology, epithelial cell, epidermis, PMID 12873986; his pull down, epithelial cell, epidermis, PMID 12873986; unspecified method, PMID 12873986; coimmunoprecipitation, PMID 15950906
EGFR physically interacts with TLR2 (physical interaction). coimmunoprecipitation, epithelial cell, epidermis, PMID 17126326
EGFR physically interacts with TLR4 (physical interaction). coimmunoprecipitation, epithelial cell, epidermis, PMID 17126326
FOS interacts with EGFR (physical association; FOS dna). chromatin immunoprecipitation assay, epithelial cell, breast adenocarcinoma cell line, PMID 15950906
MUC1 interacts with EGFR (physical association). coimmunoprecipitation, epithelial cell, breast cancer cell line, PMID 17889671; affinity chromatography technology, PMID 16983337; affinity chromatography technology, PMID 11278868; affinity chromatography technology, PMID 11483589; cross-linking study, PMID 11483589; coimmunoprecipitation, PMID 11483589; ubiquitin reconstruction, PMID 24658140; luminescence based mammalian interactome mapping, PMID 24658140; affinity chromatography technology, PMID 21258405
PTPN11 physically interacts with EGFR (physical interaction). protein array, PMID 16273093; coimmunoprecipitation, epithelial cell, epidermis, PMID 12270932; unspecified method, PMID 16273093; affinity chromatography technology, PMID 16729043
SOCS4 physically interacts with EGFR (physical interaction). isothermal titration calorimetry, PMID 17997974; unspecified method, PMID 17997974
STAT3 interacts with EGFR (physical association). coimmunoprecipitation, keratinocyte, keratinocyte cell line, PMID 15950906; affinity chromatography technology, PMID 15485908; affinity chromatography technology, PMID 10358079; affinity chromatography technology, PMID 21573184; affinity chromatography technology, PMID 15950906; affinity chromatography technology, PMID 9756944; affinity chromatography technology, PMID 15284024; anti bait coimmunoprecipitation, PMID 24135280; ubiquitin reconstruction, PMID 24658140; proximity ligation assay, PMID 25241761; affinity chromatography technology, PMID 23956138